Curated chemical-gene interactions, Comparative Toxicogenomics Database
Organism: Homo sapiens

The compound results in increased expression of mRNA:
- NGB, PTGS2 (PMID 25068794)

The compound results in increased expression of protein:
- SP3 (PMID 25068794)

Interactions in context:
- the compound inhibits the reaction [entinostat results in increased activity of CASP3 protein] (PMID 25068794)
- the compound inhibits the reaction [Thimerosal results in increased expression of HDAC4 protein] (PMID 27660204)
- the compound inhibits the reaction [Diethylhexyl Phthalate inhibits the reaction [SP3 protein binds to NGB promoter]] (PMID 25068794)
- the compound inhibits the reaction [Diethylhexyl Phthalate results in decreased expression of NGB mRNA] (PMID 25068794)
- the compound inhibits the reaction [Diethylhexyl Phthalate inhibits the reaction [SP3 protein binds to PTGS2 promoter]] (PMID 25068794)
- the compound inhibits the reaction [Diethylhexyl Phthalate results in decreased expression of PTGS2 mRNA] (PMID 25068794)
- the compound promotes the reaction [SP3 protein binds to PTGS2 promoter] (PMID 25068794)
- the compound inhibits the reaction [Diethylhexyl Phthalate results in decreased acetylation of and results in increased ubiquitination of SP3 protein] (PMID 25068794)
- the compound inhibits the reaction [Diethylhexyl Phthalate results in decreased expression of SP3 protein] (PMID 25068794)

Effects on cell and tissue processes:
- the compound inhibits the reaction [Diethylhexyl Phthalate results in increased apoptotic process], in Neurons, Cell Line, Tumor (PMID 25068794)
- the compound inhibits the reaction [Diethylhexyl Phthalate results in decreased cell population proliferation], in Neurons, Cell Line, Tumor (PMID 25068794)
- the compound results in increased histone H3 acetylation, in Neurons, Cell Line, Tumor (PMID 25068794)
- HDAC4 affects the reaction [the compound inhibits the reaction [Thimerosal results in increased positive regulation of apoptotic process]], in Cell Line, Tumor (PMID 27660204)
- the compound inhibits the reaction [Thimerosal results in increased positive regulation of apoptotic process], in Cell Line, Tumor (PMID 27660204)

Compound: MC1568 (MeSH C577554)
